Pathway figure: Apelin receptor activation leads to a broad range of physiological actions that are mediated by several signalling pathways
Paper: The therapeutic potential of apelin in kidney disease. Fiona A. Chapman, et al. Nat Rev Nephrol. 2021;17(12):840-853. PMC8361827, F2

Caption: In vascular endothelial cells, binding of apelin or elabela/toddler (ELA) to the apelin receptor results in Gαi-mediated inhibition of cAMP production and activation of phosphoinositide 3-kinase (PI3K)–AKT signalling cascades, leading to vasodilatation. In cardiomyocytes, activation of the apelin receptor leads to a Gαq-mediated increase in cardiac contractility and cardiac output through activation of the phospholipase C (PLC)–protein kinase C (PKC) pathway with subsequent enhanced activity of the Na+/H+ exchanger (NHE) and increased intracellular pH. The increase in intracellular Na+ activates the Na+/Ca2+ exchanger (NCX), leading to a rise in intracellular calcium and increased myocardial contractility. Apelin-13 is thought to promote cardiomyocyte hypertrophy via PI3K–AKT–ERK1/ERK2–p70S6K and PI3K-induced autophagy (not shown). The metabolic effects of apelin receptor activation have been proposed to be mediated via Gαi and Gαq. Signalling via β-arrestin leads to apelin receptor desensitization and internalization. The internalized receptor is targeted for degradation or recycled to the cell surface. β-Arrestin-mediated signalling may also contribute to the actions of apelin. DAG, diacylglycerol; eNOS, endothelial nitric oxide synthase; ERK1, extracellular signal-regulated kinase 1; GRKβ: G protein coupled receptor kinase-β; IP3, inositol tris-phosphate; MEK1, mitogen-activated protein kinase 1; NO, nitric oxide; pAKT, phosphorylated AKT; PIP2, phosphatidylinositol 4,5-bisphosphate; p70S6K, p70 ribosomal S6 kinase.
